podophyllotoxin glucosides metabolism

Organisms with evidence: Linum flavum, Linum nodiflorum, Podophyllum peltatum
Source: PlantCyc 17.0

Reaction steps:
1. podophyllotoxin + UDP-α-D-glucose => podophyllotoxin 7-glucoside + UDP + H+ (EC 2.4.1; RXN-15491)
   enzyme: podophyllotoxin 7-O-glucosyltransferase [Linum nodiflorum], gene not recorded (protein (6-methoxy)podophyllotoxin 7-O-glucosyltransferase); activated by Mn2+; inhibited by Cu2+, β-peltatin (competitive), Zn2+; evidence: PMID 17870138. Note: The enzyme catalyzing the glucosylation of podophyllotoxin and derivative lignans was identified in suspension cultures of Linum nodiflorum. The enzyme was able to glucosylate podophyllotoxin (PTOX), 6-methoxypodophyllotoxin (MPTOX) and 5'-demethoxy-6-methoxypodophyllotoxin (5'-dMPTOX) at the 7-O-position yielding the corresponding podophyllotoxin 7-glucoside, 6-methoxypodophyllotoxin 7-glucoside and 5'-demethoxy-6-methoxypodophyllotoxin 7-glucoside, respectively. The (M)PTOX glucosyltransferase was partially purified and biochemically characterized. It could be demonstrated that one enzyme catalyzed the 7-O-glucosylation of those three natural occurring metabolites in Linum which competed each other for the active site of the enzyme. However, (M)PTOX glucosyltransferase did not catalyze the 6-O-glucosylation of β-peltatin, another intermediate of the podophyllotoxin and 6-methoxypodophyllotoxin biosynthesis. Nevertheless, β-peltatin was a competitive inhibitor of the MPTOX glucosylation indicating a interplay of glycons and aglycons upon the regulation of enzymes involved in podophyllotoxin and 6-methoxypodophyllotoxin biosynthesis.
   follows step 2
2. podophyllotoxin 7-glucoside + H2O => podophyllotoxin + D-glucopyranose (EC 3.2.1; RXN-15507)
   enzyme: podophyllotoxin 7-O-glucoside glucosidase [Podophyllum peltatum], gene not recorded; inhibited by mercuric chloride, silver nitrate; evidence: PMID 12637023, 11270736. Note: The enzyme catalyzing the deglucosylation of podophyllotoxin 7-glucoside to form podophyllotoxin has been identified, purified and partly characterized from leaves of Podophyllum peltatum. The podophyllotoxin 7-O-glucoside glucosidase has a high regio-specificity towards the aryltetralin backbone and the 4-O-β-D-glucoside linkage of podophyllotoxin 7-glucoside over other lignans and oligosaccharide. The presence of the endogenous lignan-specific β-glucosidase in Podophyllum leaves able to catalyze the hydrolyzation of aryltetralin glucosides to their respective lignan aglycons has already been reported earlier.
3. 6-methoxypodophyllotoxin + UDP-α-D-glucose => 6-methoxypodophyllotoxin 7-glucoside + UDP + H+ (EC 2.4.1; RXN-15492)
   enzyme: 6-methoxypodophyllotoxin 7-O-glucosyltransferase [Linum nodiflorum], gene not recorded (protein (6-methoxy)podophyllotoxin 7-O-glucosyltransferase); activated by Mn2+; inhibited by Zn2+, Cu2+, β-peltatin (competitive); evidence: PMID 17870138. Note: The enzyme catalyzing the glucosylation of podophyllotoxin and derivative lignans was identified in suspension cultures of Linum nodiflorum. The enzyme was able to glucosylate podophyllotoxin (PTOX), 6-methoxypodophyllotoxin (MPTOX) and 5'-demethoxy-6-methoxypodophyllotoxin (5'-dMPTOX) at the 7-O-position yielding the corresponding podophyllotoxin 7-glucoside, 6-methoxypodophyllotoxin 7-glucoside and 5'-demethoxy-6-methoxypodophyllotoxin 7-glucoside, respectively. The (M)PTOX glucosyltransferase was partially purified and biochemically characterized. It could be demonstrated that one enzyme catalyzed the 7-O-glucosylation of those three natural occurring metabolites in Linum which competed each other for the active site of the enzyme. However, (M)PTOX glucosyltransferase did not catalyze the 6-O-glucosylation of β-peltatin, another intermediate of the podophyllotoxin and 6-methoxypodophyllotoxin biosynthesis. Nevertheless, β-peltatin was a competitive inhibitor of the MPTOX glucosylation indicating a interplay of glycons and aglycons upon the regulation of enzymes involved in podophyllotoxin and 6-methoxypodophyllotoxin biosynthesis.
   follows step 4
4. 6-methoxypodophyllotoxin 7-glucoside + H2O => 6-methoxypodophyllotoxin + D-glucopyranose (EC 3.2.1; RXN-15506)
   enzyme: 6-methoxypodophyllotoxin 7-O-glucoside glucosidase [Linum flavum], gene not recorded; evidence: PMID 3174856. Note: The enzymatic activity of a 6-methoxypodophyllotoxin 7-O-glucoside glucosidase has been identified in root suspension cultures of Linum flavum. The β-glucosidase (MPTOX-glucosidase) was rather specific for 6-methoxypodophyllotoxin 7-glucoside releasing 6-methoxypodophyllotoxin and β-D-glucose during hydrolysis. The enzyme was partially purified and some kinetic parameters determined.
5. 5'-demethoxy-6-methoxypodophyllotoxin + UDP-α-D-glucose => 5'-demethoxy-6-methoxypodophyllotoxin 7-glucoside + UDP + H+ (EC 2.4.1; RXN-15493)
   enzyme: 5'-demethoxy-6-methoxypodophyllotoxin 7-O-glucosyltransferase [Linum nodiflorum], gene not recorded (protein (6-methoxy)podophyllotoxin 7-O-glucosyltransferase); activated by Mn2+; inhibited by Zn2+, Cu2+, β-peltatin (competitive); evidence: PMID 17870138. Note: The enzyme catalyzing the glucosylation of podophyllotoxin and derivative lignans was identified in suspension cultures of Linum nodiflorum. The enzyme was able to glucosylate podophyllotoxin (PTOX), 6-methoxypodophyllotoxin (MPTOX) and 5'-demethoxy-6-methoxypodophyllotoxin (5'-dMPTOX) at the 7-O-position yielding the corresponding podophyllotoxin 7-glucoside, 6-methoxypodophyllotoxin 7-glucoside and 5'-demethoxy-6-methoxypodophyllotoxin 7-glucoside, respectively. The (M)PTOX glucosyltransferase was partially purified and biochemically characterized. It could be demonstrated that one enzyme catalyzed the 7-O-glucosylation of those three natural occurring metabolites in Linum which competed each other for the active site of the enzyme. However, (M)PTOX glucosyltransferase did not catalyze the 6-O-glucosylation of β-peltatin, another intermediate of the podophyllotoxin and 6-methoxypodophyllotoxin biosynthesis. Nevertheless, β-peltatin was a competitive inhibitor of the MPTOX glucosylation indicating a interplay of glycons and aglycons upon the regulation of enzymes involved in podophyllotoxin and 6-methoxypodophyllotoxin biosynthesis.

Identifier: PWY-7491
Pathway class: Glycosylation; Lignan Biosynthesis; Metabolic Clusters
Linked pathways: 6-methoxypodophyllotoxin -> 6-methoxypodophyllotoxin biosynthesis; podophyllotoxin -> 6-methoxypodophyllotoxin biosynthesis
Expected taxonomic range: eudicotyledons
References: PMID 10872202, 9615861, 2890742, 3760883, 7783142, 17449073, 17870138, 12637023, 11270736, 3174856

Summary:
The major lignans accumulating in suspension cultures of certain Linum species and Podophyllum organs [PMID 2890742] are glucosides of 6-methoxypodophyllotoxin, podophyllotoxin and similar structured lignans [PMID 3760883]. The formation of the lignan glucosides, stowed safely away in the vacuole, is necessary to prevent deterioration of the cells producing the cytotoxic 6-methoxypodophyllotoxin and podophyllotoxin [PMID 3174856, 7783142]. Podophyllotoxin and its derivatives are aryltetralin-type lignans which gained great significance due to their use in cancer chemotherapy as antiviral and antineoplastic drugs [PMID 10872202]. Serving as precursors for semi-synthetic derivatives, podophyllotoxin has been utilized to synthesize etoposide and teniposide which are exploited in the treatment of malignant ailments [PMID 9615861]. The observed cytotoxicity of podophyllotoxin and semi-synthetic derivatives is based on their inhibitory effect on the assembly of microtubules [PMID 9615861] which has also been observed in plant roots. The formation of the respective 7-O-glucopyranosides of podophyllotoxin and 6-methoxypodophyllotoxin (see podophyllotoxin and 6-methoxypodophyllotoxin biosynthesis) [PMID 17449073] is the last step in the biosynthetic route of those aryltetralin lignans. The 7-O-glucosylation is catalyzed by a rather regio-specific glucosyltransferase which converts the naturally occurring podophyllotoxin, 6-methoxypodophyllotoxin and 5'-demethoxy-6-methoxypodophyllotoxin to the respective podophyllotoxin 7-glucoside, 6-methoxypodophyllotoxin 7-glucoside and 5'-demethoxy-6-methoxypodophyllotoxin 7-glucoside [PMID 17870138] which reside in the vacuole. When the cells integrity is damaged due to feeding damage or pest attacks the less toxic lignan glucosides are hydrolyzed by specific lignan β-glucosidases which cause the release of the considerably more toxic aglycons [PMID 11270736]. Such lignan specific glucosidases have been characterized for the hydrolyzation of podophyllotoxin 7-glucoside in Podophyllum peltatum [PMID 12637023] and the deglucosylation of 6-methoxypodophyllotoxin 7-glucoside in Linum flavum [PMID 3174856].
